Reaction: Sulfo-Aldehydes (MNXM1368209) + H2O (WATER) = 2 H(+) (MNXM1) + sulfite (MNXM726339) + (2E,4Z)-2-hydroxyhexa-2,4-dienedioate (MNXM730246)
Mass and charge balanced.

The same reaction in each source database:
- ModelSEED: H2O + Sulfo-Aldehydes = H+ + Sulfite + 2-Hydroxymuconate

Names: 3SC23OSPON-RXN.c

Source identifiers: ModelSEED rxn18919
MetaNetX MNXR175207
